MNXR144026: RXN-4729.c

Reaction: N-benzyladenine (MNXM1101859) + UDP-alpha-D-glucose (MNXM1364019) = UDP (MNXM1102128) + benzyladenine-7-N-glucoside (MNXM16249) + H(+) (MNXM1)
Mass and charge balanced.
EC numbers: 2.4.1; 2.4.1.-

The same reaction in each source database:
- MetaCyc RXN-4729: UDP-alpha-D-glucose + benzyladenine => H+ + benzyladenine-7-N-glucoside + UDP
- ModelSEED rxn23990 (RXN-4729.c): N-Benzyladenine + UDP-GLUCOSE = UDP + benzyladenine-7-N-glucoside
- ModelSEED rxn23991 (RXN-4729.c.metaexp.CPD-12575): UDP-glucose + N-Benzyladenine = UDP + benzyladenine-7-N-glucoside
